Kinetic measurements of one enzymatic reaction
Arabidopsis thaliana: enzyme, PUP2 (Q94GB1). Source: Transport of cytokinins mediated by purine transporters of the PUP family expressed in phloem, hydathodes, and pollen of Arabidopsis (PMID 12662305).
  - forward direction; rate law Michaelis-Menten; recombinant; pH 3.5, 30 °C; Km(Adenine) 2.26e-05 ± 1e-06 M, concentration(Adenine) 0 to 0.0002 M
Arabidopsis thaliana: enzyme, PUP1 (Q9FZ96). Source: A new family of high-affinity transporters for adenine, cytosine, and purine derivatives in Arabidopsis (PMID 10662864).
  - forward direction; recombinant; pH 4.5; Km(Adenine) 3e-05 ± 5e-06 M
  - forward direction; inhibited by Kinetin; rate law Competitive inhibition; recombinant; pH 4.5; Ki(Kinetin) 2e-05 ± 5e-06 M, concentration(Adenine) 5e-06 to 4e-05 M, concentration(Kinetin) 0 to 4e-05 M
  - forward direction; inhibited by Zeatin; rate law Competitive inhibition; recombinant; pH 4.5; Ki(Zeatin) 3.5e-05 ± 5e-06 M, concentration(Adenine) 5e-06 to 4e-05 M, concentration(Zeatin) 0 to 4e-05 M
  - forward direction; inhibited by Cytosine; rate law Competitive inhibition; recombinant; pH 4.5; Ki(Cytosine) 3e-05 ± 5e-06 M
Escherichia coli: enzyme, adeQ (P31440). Source: Functional identification of the hypoxanthine/guanine transporters YjcD and YgfQ and the adenine transporters PurP and YicO of Escherichia coli K-12 (PMID 24214977).
  - forward direction; rate law Michaelis-Menten; recombinant; pH 7.5, 25 °C; concentration(unknown compound) 0.7 mg/ml, concentration(Adenine) 4e-08 to 4e-05 M, Km(Adenine) 6.5e-06 ± 3e-07 M, Vmax 1.833e-07 ± 3.333e-09 mol s^-1 g^-1, Vmax/Km(Adenine) 0.0282 l g^-1 s^-1
  - forward direction; inhibited by 2,6-Diaminopurine; rate law Competitive inhibition; recombinant; pH 7.5, 25 °C; concentration(unknown compound) 0.7 mg/ml, concentration(2,6-Diaminopurine) 1e-07 to 0.0006 M, concentration(Adenine) 1e-07 M, Ki(2,6-Diaminopurine) 7.1e-05 M
  - forward direction; inhibited by Purine; rate law Competitive inhibition; recombinant; pH 7.5, 25 °C; concentration(Purine) 1e-07 to 0.0006 M, concentration(Adenine) 1e-07 M, concentration(unknown compound) 0.7 mg/ml, Ki(Purine) 2.14e-05 M
  - forward direction; inhibited by N6-Benzoyladenine; rate law Competitive inhibition; recombinant; pH 7.5, 25 °C; concentration(N6-Benzoyladenine) 1e-07 to 0.0006 M, concentration(unknown compound) 0.7 mg/ml, concentration(Adenine) 1e-07 M, Ki(N6-Benzoyladenine) 1.89e-05 M
  - forward direction; inhibited by Hypoxanthine; rate law Competitive inhibition; recombinant; pH 7.5, 25 °C; concentration(Hypoxanthine) 1e-07 to 0.0006 M, concentration(Adenine) 1e-07 M, Ki(Hypoxanthine) 0.00033 M, concentration(unknown compound) 0.7 mg/ml
Escherichia coli: enzyme, adeP (P31466). Source: Functional identification of the hypoxanthine/guanine transporters YjcD and YgfQ and the adenine transporters PurP and YicO of Escherichia coli K-12 (PMID 24214977).
  - forward direction; rate law Michaelis-Menten; recombinant; pH 7.5, 25 °C; concentration(unknown compound) 0.7 mg/ml, Vmax 2.833e-08 ± 1.667e-09 mol s^-1 g^-1, Vmax/Km(Adenine) 0.02833 l g^-1 s^-1, concentration(Adenine) 4e-08 to 4e-05 M, Km(Adenine) 1e-06 ± 2e-07 M
  - forward direction
  - forward direction; inhibited by Hypoxanthine; rate law Competitive inhibition; recombinant; pH 7.5, 25 °C; Ki(Hypoxanthine) 0.00037 M, concentration(Hypoxanthine) 1e-07 to 0.0006 M, concentration(Adenine) 1e-07 M, concentration(unknown compound) 0.7 mg/ml
  - forward direction; inhibited by Hypoxanthine
  - forward direction; inhibited by 7-Methyladenine
  - forward direction; inhibited by 7-Methyladenine; rate law Competitive inhibition; recombinant; pH 7.5, 25 °C; concentration(Adenine) 1e-07 M, concentration(7-Methyladenine) 1e-07 to 0.0006 M, concentration(unknown compound) 0.7 mg/ml, Ki(7-Methyladenine) 0.00041 M
  - forward direction; inhibited by 9-Methyladenine; rate law Competitive inhibition; recombinant; pH 7.5, 25 °C; concentration(unknown compound) 0.7 mg/ml, concentration(Adenine) 1e-07 M, concentration(9-Methyladenine) 1e-07 to 0.0006 M, Ki(9-Methyladenine) 9.62e-05 M
  - forward direction; inhibited by 9-Methyladenine
  - forward direction; inhibited by N6-Benzoyladenine
  - forward direction; inhibited by N6-Benzoyladenine; rate law Competitive inhibition; recombinant; pH 7.5, 25 °C; concentration(Adenine) 1e-07 M, Ki(N6-Benzoyladenine) 1.8e-06 M, concentration(unknown compound) 0.7 mg/ml, concentration(N6-Benzoyladenine) 1e-07 to 0.0006 M
  - forward direction; inhibited by Purine; rate law Competitive inhibition; recombinant; pH 7.5, 25 °C; concentration(unknown compound) 0.7 mg/ml, concentration(Adenine) 1e-07 M, Ki(Purine) 3.4e-06 M, concentration(Purine) 1e-07 to 0.0006 M
  - forward direction; inhibited by Purine
  - forward direction; inhibited by 2,6-Diaminopurine
Escherichia coli:
  - forward direction; rate law Competitive inhibition; recombinant; pH 7.5, 25 °C; concentration(Adenine) 1e-07 M, Ki(2,6-Diaminopurine) 8.8e-06 M, concentration(2,6-Diaminopurine) 1e-07 to 0.0006 M, concentration(unknown compound) 0.7 mg/ml
  - forward direction; rate law Competitive inhibition; recombinant; pH 7.5, 25 °C; concentration(unknown compound) 0.7 mg/ml, concentration(Adenine) 1e-07 M, concentration(9-Methyladenine) 1e-07 to 0.0006 M, Ki(9-Methyladenine) 0.0004983 M

Reaction: Adenine <-> Adenine (SABIO-RK)